# Borofalan (10B) (JAN)
KEGG drug D11272
Also called: Boronophenylalanine B-10

Properties:
* Formula: C9H12BNO4
* Exact mass: 208.0896
* Mol weight: 209.01

Efficacy:
* Antineoplastic, Diagnostic aid, Radioactive agent

Classification:
* Therapeutic category of drugs in Japan > 4  Agents affecting cellular function > 42  Antineoplastics > 429  Miscellaneous > 4291  Other Antitumors
* New drug approvals in Japan [br08318.html] > Drugs with new active ingredients

Comment:
* Boron neutron capture therapy
* Therapeutic category: 4291
* Product: D11272<JP>

Cross-references:
* CAS: 80994-59-8
* PubChem: 384585250
